Riboflavin biosynthesis in Klebsiella variicola (strain 342) (Klebsiella pneumoniae)

Class: Cofactor biosynthesis

Sub-pathway: 2-hydroxy-3-oxobutyl phosphate from D-ribulose 5-phosphate
Step 1 of 1: 3,4-dihydroxy-2-butanone 4-phosphate synthase, gene ribB (KPK_0668), UniProt B5XU43, EC 4.1.99.12
  D-ribulose 5-phosphate = (2S)-2-hydroxy-3-oxobutyl phosphate + formate + H(+) [RHEA:18457]
  Cofactors: Mg(2+), Mn(2+)
  Function: Catalyzes the conversion of D-ribulose 5-phosphate to formate and 3,4-dihydroxy-2-butanone 4-phosphate.
  Evidence for the pathway: by sequence model

Sub-pathway: 5-amino-6-(D-ribitylamino)uracil from GTP
Step 1 of 4: GTP cyclohydrolase-2, gene ribA (KPK_3161), UniProt B5XS13, EC 3.5.4.25
  GTP + 4 H2O = 2,5-diamino-6-hydroxy-4-(5-phosphoribosylamino)-pyrimidine + formate + 2 phosphate + 3 H(+) [RHEA:23704]
  Cofactors: Zn(2+)
  Function: Catalyzes the conversion of GTP to 2,5-diamino-6-ribosylamino-4(3H)-pyrimidinone 5'-phosphate (DARP), formate and pyrophosphate.
  Evidence for the pathway: by sequence model

Sub-pathway: riboflavin from 2-hydroxy-3-oxobutyl phosphate and 5-amino-6-(D-ribitylamino)uracil
Step 1 of 2: 6,7-dimethyl-8-ribityllumazine synthase, gene ribH (KPK_4317), UniProt B5Y0X6, EC 2.5.1.78
  (2S)-2-hydroxy-3-oxobutyl phosphate + 5-amino-6-(D-ribitylamino)uracil = 6,7-dimethyl-8-(1-D-ribityl)lumazine + phosphate + 2 H2O + H(+) [RHEA:26152]
  Evidence for the pathway: by sequence model
